Cross-evidence-level mechanistic integration of key signaling pathways involved in pyroptosis in endometritisUpstream stimuli including pathogen infection (e
Pyroptosis in endometritis: Molecular mechanisms, pathogenic roles, and therapeutic opportunities. Yongyan Lu, et al. iScience. 2026 May 15;29(5). PMC13185782, F5

Cross-evidence-level mechanistic integration of key signaling pathways involved in pyroptosis in endometritisUpstream stimuli including pathogen infection (e.g., LPS or PAMPs), DAMPs (HMGB1, ROS, mtDNA), and barrier disruption can induce TLR4-NF-κB priming, thereby upregulating NLRP3 and pro-IL-1β and establishing the prerequisite for subsequent inflammasome activation. Upon the second signal (ROS generation, K+ efflux, and mitochondrial damage), the canonical NLRP3 inflammasome (NLRP3-ASC-caspase-1) assembles and becomes activated, leading to GSDMD cleavage, membrane pore formation, and release of proinflammatory mediators such as IL-1β and IL-18, which collectively amplify local inflammation and contribute to barrier disruption and fibrosis. Meanwhile, cytosolic LPS can trigger the noncanonical pathway by activating caspase-4/5 in humans or caspase-11 in mice, thereby driving GSDMD-dependent pyroptotic responses. In addition, crosstalk between inflammatory signaling pathways including STING, MAPK, JAK, and STAT may amplify pyroptosis by enhancing NLRP3 transcription and sustaining proinflammatory gene expression. Necroptosis (RIPK1/3-MLKL) can be co-activated and interact with pyroptosis, further exacerbating cell death and tissue injury. The figure was created with BioRender.com

Possible Homo sapiens genes, matched automatically to the figure's text: HMGB1, TLR4, NLRP3, GSDMD, RIPK1
